pectin lyase
EC 4.2.2.10
Class: Lyases > Carbon-oxygen lyases > Acting on polysaccharides
Systematic name: (1->4)-6-O-methyl-alpha-D-galacturonan lyase
Also called: pectin trans-eliminase; endo-pectin lyase; polymethylgalacturonic transeliminase; pectin methyltranseliminase; pectolyase; PL; PNL; PMGL

## Reaction
* Eliminative cleavage of (1->4)-alpha-D-galacturonan methyl ester to give oligosaccharides with 4-deoxy-6-O-methyl-alpha-D-galact-4-enuronosyl groups at their non-reducing ends

## Comment
* Favours pectin, the methyl ester, over pectate, the anion (which is the preferred substrate of EC 4.2.2.2, pectate lyase). Demethylation progressively slows its action; it can nevertheless cleave on either side of a demethylated residue if the residue at the other end of the scissile bond is methylated.

## Orthologs
* pectate lyase C (pelC, K19551)
* pectin lyase (K01732)

## History
* EC 4.2.2.10 created 1972, modified 2002

## References
* Albersheim P et al. Uber die Bildung von ungesattigten Abbauprodukten durch ein pekinabbauendes Enzym. Helv Chim Acta 43:1422-1426 (1960)
* Mayans O et al. Two crystal structures of pectin lyase A from Aspergillus reveal a pH driven conformational change and striking divergence in the substrate-binding clefts of pectin and pectate lyases. Structure 5:677-89 (1997) PMID:9195887
* Kester HCM and Visser J. Purification and characterization of pectin lyase B, a novel pectinolytic enzyme from Aspergillus niger. FEMS Microbiol Lett 120:63-68 (1994)
* Mutenda KE et al. Application of mass spectrometry to determine the activity and specificity of pectin lyase A. Carbohydr Res 337:1217-27 (2002) PMID:12110197
